Pathway: IMP biosynthesis via de novo pathway
Organism: Mycobacterium bovis (strain ATCC BAA-935 / AF2122/97)

Class: Purine metabolism

Sub-pathway: 5-amino-1-(5-phospho-D-ribosyl)imidazole from N(2)-formyl-N(1)-(5-phospho-D-ribosyl)glycinamide
Step 1 of 2: Phosphoribosylformylglycinamidine synthase subunit PurL, gene purL (BQ2027_MB0826), UniProt P0A5T9, EC 6.3.5.3
  N(2)-formyl-N(1)-(5-phospho-beta-D-ribosyl)glycinamide + L-glutamine + ATP + H2O = 2-formamido-N(1)-(5-O-phospho-beta-D-ribosyl)acetamidine + L-glutamate + ADP + phosphate + H(+) [RHEA:17129]
  Location: Cytoplasm
  Function: Part of the phosphoribosylformylglycinamidine synthase complex involved in the purines biosynthetic pathway. Catalyzes the ATP-dependent conversion of formylglycinamide ribonucleotide (FGAR) and glutamine to yield formylglycinamidine ribonucleotide (FGAM) and glutamate. The FGAM synthase complex is composed of three subunits. PurQ produces an ammonia molecule by converting glutamine to glutamate. PurL transfers the ammonia molecule to FGAR to form FGAM in an ATP-dependent manner. PurS interacts with PurQ and PurL and is thought to assist in the transfer of the ammonia molecule from PurQ to PurL.
  Evidence for the pathway: by sequence model
Step 1 of 2: Phosphoribosylformylglycinamidine synthase subunit PurQ, gene purQ (BQ2027_MB0812), UniProt P65903, EC 6.3.5.3, 3.5.1.2
  N(2)-formyl-N(1)-(5-phospho-beta-D-ribosyl)glycinamide + L-glutamine + ATP + H2O = 2-formamido-N(1)-(5-O-phospho-beta-D-ribosyl)acetamidine + L-glutamate + ADP + phosphate + H(+) [RHEA:17129]
  L-glutamine + H2O = L-glutamate + NH4(+) [RHEA:15889]
  Location: Cytoplasm
  Function: Part of the phosphoribosylformylglycinamidine synthase complex involved in the purines biosynthetic pathway. Catalyzes the ATP-dependent conversion of formylglycinamide ribonucleotide (FGAR) and glutamine to yield formylglycinamidine ribonucleotide (FGAM) and glutamate. The FGAM synthase complex is composed of three subunits. PurQ produces an ammonia molecule by converting glutamine to glutamate. PurL transfers the ammonia molecule to FGAR to form FGAM in an ATP-dependent manner. PurS interacts with PurQ and PurL and is thought to assist in the transfer of the ammonia molecule from PurQ to PurL.
  Evidence for the pathway: by sequence model

Sub-pathway: 5-amino-1-(5-phospho-D-ribosyl)imidazole-4-carboxylate from 5-amino-1-(5-phospho-D-ribosyl)imidazole (N5-CAIR route)
Step 1 of 2: N5-carboxyaminoimidazole ribonucleotide synthase, gene purK (BQ2027_MB3304C), UniProt P65899, EC 6.3.4.18
  5-amino-1-(5-phospho-beta-D-ribosyl)imidazole + hydrogencarbonate + ATP = 5-carboxyamino-1-(5-phospho-D-ribosyl)imidazole + ADP + phosphate + 2 H(+) [RHEA:19317]
  Evidence for the pathway: by sequence model

Sub-pathway: 5-amino-1-(5-phospho-D-ribosyl)imidazole-4-carboxamide from 5-amino-1-(5-phospho-D-ribosyl)imidazole-4-carboxylate
Step 1 of 2: Phosphoribosylaminoimidazole-succinocarboxamide synthase, gene purC (BQ2027_MB0803), UniProt P0A5T5, EC 6.3.2.6
  5-amino-1-(5-phospho-D-ribosyl)imidazole-4-carboxylate + L-aspartate + ATP = (2S)-2-[5-amino-1-(5-phospho-beta-D-ribosyl)imidazole-4-carboxamido]succinate + ADP + phosphate + 2 H(+) [RHEA:22628]

Sub-pathway: 5-formamido-1-(5-phospho-D-ribosyl)imidazole-4-carboxamide from 5-amino-1-(5-phospho-D-ribosyl)imidazole-4-carboxamide (10-formyl THF route)
Step 1 of 1: Bifunctional purine biosynthesis protein PurH, gene purH (BQ2027_MB0982), UniProt P67542, EC 2.1.2.3, 3.5.4.10
  (6R)-10-formyltetrahydrofolate + 5-amino-1-(5-phospho-beta-D-ribosyl)imidazole-4-carboxamide = 5-formamido-1-(5-phospho-D-ribosyl)imidazole-4-carboxamide + (6S)-5,6,7,8-tetrahydrofolate [RHEA:22192]
  IMP + H2O = 5-formamido-1-(5-phospho-D-ribosyl)imidazole-4-carboxamide [RHEA:18445]
  Evidence for the pathway: by sequence model

Sub-pathway: IMP from 5-formamido-1-(5-phospho-D-ribosyl)imidazole-4-carboxamide
Step 1 of 1: Bifunctional purine biosynthesis protein PurH, gene purH (BQ2027_MB0982), UniProt P67542, EC 2.1.2.3, 3.5.4.10
  (6R)-10-formyltetrahydrofolate + 5-amino-1-(5-phospho-beta-D-ribosyl)imidazole-4-carboxamide = 5-formamido-1-(5-phospho-D-ribosyl)imidazole-4-carboxamide + (6S)-5,6,7,8-tetrahydrofolate [RHEA:22192]
  IMP + H2O = 5-formamido-1-(5-phospho-D-ribosyl)imidazole-4-carboxamide [RHEA:18445]
  Evidence for the pathway: by sequence model

Sub-pathway: N(1)-(5-phospho-D-ribosyl)glycinamide from 5-phospho-alpha-D-ribose 1-diphosphate
Step 1 of 2: Amidophosphoribosyltransferase, gene purF (BQ2027_MB0831), UniProt P65830, EC 2.4.2.14
  5-phospho-beta-D-ribosylamine + L-glutamate + diphosphate = 5-phospho-alpha-D-ribose 1-diphosphate + L-glutamine + H2O [RHEA:14905]
  Cofactors: Mg(2+), [4Fe-4S] cluster
  Function: Catalyzes the formation of phosphoribosylamine from phosphoribosylpyrophosphate (PRPP) and glutamine.
  Evidence for the pathway: by sequence model
Step 2 of 2: Phosphoribosylamine--glycine ligase, gene purD (BQ2027_MB0795), UniProt P65894, EC 6.3.4.13
  5-phospho-beta-D-ribosylamine + glycine + ATP = N(1)-(5-phospho-beta-D-ribosyl)glycinamide + ADP + phosphate + H(+) [RHEA:17453]
  Cofactors: Mg(2+), Mn(2+)
  Evidence for the pathway: by sequence model

Sub-pathway: formate from 10-formyl-5,6,7,8-tetrahydrofolate
Step 1 of 1: Formyltetrahydrofolate deformylase, gene purU (BQ2027_MB2988), UniProt P0A5T7, EC 3.5.1.10
  (6R)-10-formyltetrahydrofolate + H2O = (6S)-5,6,7,8-tetrahydrofolate + formate + H(+) [RHEA:19833]
  Evidence for the pathway: by sequence model
